SynGO synapse annotation of Srcin1
Organism: Rattus norvegicus
Type: Gene Ontology causal activity model
Rationale: Fig. 6 Immunoperoxidase electron microscopy of p140Cap showed localization to presynapse and postsynapse. "However, it should be noted that p140Cap was enriched at the pre-synapse and post-synapse in approximately 10% and 80% of synapses analyzed, respectively (data not shown). In the remaining, approximately 10% of the synapses, p140Cap was localized at both pre- and post-synaptic sides (data not shown).". Experimental description: "Fig. 5 Localization of p140Cap in primary cultured rat hippocampal neurons" Using glutathione S-transferase (GST)-Cap-C expressed in Eschechia coli as an antigen, a rabbit polyclonal antibody (anti-Cap-C) was generated and affinity-purified on a column to which the antigen had been conjugated. Monoclonal anti-synaptophysin antibody was from Progen (Heidelberg, Germany).
Gene products: Srcin1

Annotated activities:
1. activity of Srcin1 [PMID 18662323]
   occurs in: postsynapse [PMID 18662323]